Excessive reactive oxygen species leading to growth inhibition via protein oxidation and cell cycle disruption
Adverse outcome pathway 603, AOP-Wiki. Short name: ROS leading to growth inhibition via protein oxidation and cell cycle disruption

Events in order:
1. Molecular initiating event: Increase, Reactive oxygen species [cellular level]
2. Key event: Increase, Oxidative Stress [molecular level]
3. Key event: Increase, Protein oxidation [molecular level]
4. Key event: Increase, Cell cycle disruption [cellular level]
5. Key event: Decrease, Cell proliferation [cellular level]
6. Adverse outcome: Decrease, Growth [individual level]

Causal links:
- Increase, Reactive oxygen species -> Increase, Oxidative Stress (adjacent)
- Increase, Oxidative Stress -> Increase, Protein oxidation (adjacent)
- Increase, Protein oxidation -> Increase, Cell cycle disruption (adjacent)
- Increase, Cell cycle disruption -> Decrease, Cell proliferation (adjacent)
- Decrease, Cell proliferation -> Decrease, Growth (adjacent)

Regulatory relevance (Decrease, Growth):
Growth is a regulatory relevant chronic toxicity endpoint for almost all organisms. Multiple OECD test guidelines have included growth either as a main endpoint of concern, or as an additional endpoint to be considered in the toxicity assessments. Relevant test guidelines include, but not only limited to:
-Test No. 201: Freshwater Alga and Cyanobacteria, Growth Inhibition Test
-Test No. 208: Terrestrial Plant Test: Seedling Emergence and Seedling Growth Test
-Test No. 211: Daphnia magna Reproduction Test
-Test No. 212: Fish, Short-term Toxicity Test on Embryo and Sac-Fry Stages
-Test No. 215: Fish, Juvenile Growth Test
-Test No. 221: Lemna sp. Growth Inhibition Test
-Test No. 228: Determination of Developmental Toxicity to Dipteran Dung Flies (Scathophaga stercoraria L. (Scathophagidae), Musca autumnalis De Geer (Muscidae))
-Test No. 241: The Larval Amphibian Growth and Development Assay (LAGDA)
-Test No. 407: Repeated Dose 28-day Oral Toxicity Study in Rodents
-Test No. 408: Repeated Dose 90-Day Oral Toxicity Study in Rodents
-Test No. 416: Two-Generation Reproduction Toxicity
-Test No. 422: Combined Repeated Dose Toxicity Study with the Reproduction/Developmental Toxicity Screening Test
-Test No. 443: Extended One-Generation Reproductive Toxicity Study
-Test No. 453: Combined Chronic Toxicity/Carcinogenicity Studies

Known modulating factors:
Modulating Factor (MF) | Influence or Outcome | KER(s) involved
| |